EC 2.8.2.6: choline sulfotransferase

Reaction catalysed:
- choline + 3'-phosphoadenylyl sulfate = choline sulfate + adenosine 3',5'-bisphosphate + H(+)
Class: Transferases (EC 2.-.-.-) > Transferring sulfur-containing groups (EC 2.8.-.-) > Sulfotransferases (EC 2.8.2.-)
Rhea reactions: choline + 3'-phosphoadenylyl sulfate = choline sulfate + adenosine 3',5'-bisphosphate + H(+) (RHEA:21984)
